endothelin-1 (cpd28487) in ModelSEED biochemistry

Synonyms: endothelin 1

MetaCyc endothelin-1

Formed in:
- big-endothelin <=> Peptides + endothelin-1 (rxn18156, EC 3.4.24.71)
- H2O + big-endothelin <=> endothelin-1 + Peptides-holder (rxn45075, EC 3.4.24.71)